CLEC signalling
Organism: Mus musculus
Source: CellChatDB v2

Ligand -> receptor pairs (+ joins subunits):
Clec2d -> Klrb1b (cell-cell contact; PMID 24223577)
Clec2g -> Klrb1 (cell-cell contact; PMID 24223577)
Clec2h -> Klrb1 (cell-cell contact; PMID 24223577)
Clec2i -> Klrb1 (cell-cell contact; PMID 24223577)
Clec2f -> Klrb1f (cell-cell contact; PMID 24223577)
Clec2g -> Klrb1f (cell-cell contact; PMID 24223577)
Clec2i -> Klrb1f (cell-cell contact; PMID 24223577)
Clec2f -> Klrb1b (cell-cell contact; PMID 24223577)
Clec2g -> Klrb1b (cell-cell contact; PMID 24223577)
Clec2h -> Klrb1b (cell-cell contact; PMID 24223577)
Clec2i -> Klrb1b (cell-cell contact; PMID 24223577)
Clec2e -> Klrb1b (cell-cell contact; PMID 24223577)
Clec2f -> Klrb1 (cell-cell contact; PMID 24223577)
Clec2d -> Klrb1 (cell-cell contact; PMID 24223577)
Clec2e -> Klrb1 (cell-cell contact; PMID 24223577)
Clec2h -> Klrb1f (cell-cell contact; PMID 24223577)
Clec2d -> Klrb1f (cell-cell contact; PMID 24223577)
Clec2e -> Klrb1f (cell-cell contact; PMID 24223577)
Clec2f -> Klrb1a (cell-cell contact; PMID 24223577)
Clec2g -> Klrb1a (cell-cell contact; PMID 24223577)
Clec2h -> Klrb1a (cell-cell contact; PMID 24223577)
Clec2d -> Klrb1a (cell-cell contact; PMID 24223577)
Clec2i -> Klrb1a (cell-cell contact; PMID 24223577)
Clec2e -> Klrb1a (cell-cell contact; PMID 24223577)
Clec2f -> Klrb1c (cell-cell contact; PMID 24223577)
Clec2g -> Klrb1c (cell-cell contact; PMID 24223577)
Clec2h -> Klrb1c (cell-cell contact; PMID 24223577)
Clec2d -> Klrb1c (cell-cell contact; PMID 24223577)
Clec2i -> Klrb1c (cell-cell contact; PMID 24223577)
Clec2e -> Klrb1c (cell-cell contact; PMID 24223577)

Ligand-side genes: Clec2d (C-type lectin domain family 2 member D); Clec2e (C-type lectin domain family 2 member E); Clec2f (C-type lectin domain family 2 member F); Clec2g (C-type lectin domain family 2 member G); Clec2h (C-type lectin domain family 2 member H); Clec2i (C-type lectin domain family 2 member I)
Receptor genes: Klrb1 (Killer cell lectin-like receptor subfamily B member 1); Klrb1a (Killer cell lectin-like receptor subfamily B member 1A); Klrb1b (Killer cell lectin-like receptor subfamily B member 1B allele A); Klrb1c (Killer cell lectin-like receptor subfamily B member 1C); Klrb1f (Killer cell lectin-like receptor subfamily B member 1F)